MNXR136843: dicarboxylate hydroxyacyl-coa dehydrogenase (c5:0)

Reaction: 4-carboxy-3-hydroxybutanoyl-coa (MNXM10174) + NAD(+) (MNXM8) = 4-carboxy-3-oxobutanoyl-coa (MNXM10175) + NADH (MNXM10)
Not balanced or not checked.
Compounds:
- 4-carboxy-3-hydroxybutanoyl-coa (MNXM10174; seedM:cpd16643)
- NAD(+) (MNXM8; chebi:57540), C21H26N7O14P2, charge -1, SMILES NC(=O)C1=CC=C[N+]([C@@H]2O[C@H](COP(=O)([O-])OP(=O)([O-])OC[C@H]3O[C@@H](N4C=NC5=C4N=CN=C5N)[C@H](O)[C@@H]3O)[C@@H](O)[C@H]2O)=C1
- 4-carboxy-3-oxobutanoyl-coa (MNXM10175; seedM:cpd16644)
- NADH (MNXM10; chebi:57945), C21H27N7O14P2, charge -2, SMILES NC(=O)C1=CN([C@@H]2O[C@H](COP(=O)([O-])OP(=O)([O-])OC[C@H]3O[C@@H](N4C=NC5=C4N=CN=C5N)[C@H](O)[C@@H]3O)[C@@H](O)[C@H]2O)C=CC1

The same reaction in each source database:
- ModelSEED rxn12256 (dicarboxylate hydroxyacyl-coa dehydrogenase (c5:0); C5:0-CARBOXY3HYDROXYCOA-DEHYDROGENASE-RXN): NAD + 4-carboxy-3-hydroxybutanoyl-coa = NADH + 4-carboxy-3-oxobutanoyl-coa
